Organism: Staphylococcus aureus (strain COL)

Sub-pathway: (R)-pantoate from 3-methyl-2-oxobutanoate
Step 1 of 2: 3-methyl-2-oxobutanoate hydroxymethyltransferase, gene panB (SACOL2615), UniProt Q5HCV3, EC 2.1.2.11
  (6R)-5,10-methylene-5,6,7,8-tetrahydrofolate + 3-methyl-2-oxobutanoate + H2O = 2-dehydropantoate + (6S)-5,6,7,8-tetrahydrofolate [RHEA:11824]
  Cofactors: Mg(2+)
  Location: Cytoplasm
  Evidence for the pathway: by sequence model

Sub-pathway: beta-alanine from L-aspartate
Step 1 of 1: Aspartate 1-decarboxylase, gene panD (SACOL2613), UniProt Q5HCV5, EC 4.1.1.11
  L-aspartate + H(+) = beta-alanine + CO2 [RHEA:19497]
  Cofactors: pyruvate
  Location: Cytoplasm
  Evidence for the pathway: by sequence model

Sub-pathway: (R)-pantothenate from (R)-pantoate and beta-alanine
Step 1 of 1: Pantothenate synthetase, gene panC (SACOL2614), UniProt Q5HCV4, EC 6.3.2.1
  (R)-pantoate + beta-alanine + ATP = (R)-pantothenate + AMP + diphosphate + H(+) [RHEA:10912]
  Location: Cytoplasm
  Evidence for the pathway: by sequence model

Pathway: (R)-pantothenate biosynthesis (cofactor biosynthesis) in Staphylococcus aureus (strain COL).
